GPX4 (Phospholipid hydroperoxide glutathione peroxidase, P36968), Sus scrofa

Lipid metabolism enzyme curated in SwissLipids (SLP:000001475). Curated reactions: 1.

1. (13S)-hydroperoxy-(9Z,11E)-octadecadienoate + 2 glutathione => (13S)-hydroxy-(9Z,11E)-octadecadienoate  + glutathione disulfide + H2O (RHEA:48889)